A KEGG ortholog group

Functional classification:
  KEGG Orthology (KO) > Brite Hierarchies > Protein families: signaling and cellular processes > Secretion system
  Secretion system > Type II secretion system > Pilin secretion/fimbrial assembly protein

This ortholog is type IV fimbrial biogenesis protein FimT.
KEGG ortholog K08084
Symbol: fimT

Genes in model organisms:
  Pseudomonas aeruginosa PAO1: fimT

Cross-references:
  COG: COG2165
  TC: 3.A.15.2

References:
  Alm RA and Mattick JS. Identification of two genes with prepilin-like leader sequences involved in type 4 fimbrial biogenesis in Pseudomonas aeruginosa. J Bacteriol 178:3809-17 (1996) PMID:8682785
